MNXR200582: reaction in the MetaNetX namespace

Reaction: an L-seryl-[tRNAAla] (MNXM1563106) + H2O (WATER) = L-serine (MNXM737787) + a tRNAAla (MNXM89576)
Not balanced or not checked.
Compounds:
- an L-seryl-[tRNAAla] (MNXM1563106; metacycM:Seryl-tRNAAla), C31H40N12O23P3*, charge -2, SMILES [*]OP(=O)([O-])OC[C@H]1O[C@@H](N2C=CC(N)=NC2=O)[C@H](O)[C@@H]1OP(=O)([O-])OC[C@H]1O[C@@H](N2C=CC(N)=NC2=O)[C@H](O)[C@@H]1OP(=O)([O-])OC[C@H]1O[C@@H](N2C=NC3=C(N)N=CN=C32)[C@H](OC(=O)[C@@H]([NH3+])CO)[C@@H]1O
- H2O (WATER; mnx:WATER), H2O, charge 0, SMILES [H]O[H]
- L-serine (MNXM737787; chebi:33384), C3H7NO3, charge 0, SMILES [NH3+][C@@H](CO)C(=O)[O-]
- a tRNAAla (MNXM89576; metacycM:ALA-tRNAs), C28H34N11O21P3*, charge -3, SMILES [*]OP(=O)([O-])OC[C@H]1O[C@@H](N2C=CC(N)=NC2=O)[C@H](O)[C@@H]1OP(=O)([O-])OC[C@H]1O[C@@H](N2C=CC(N)=NC2=O)[C@H](O)[C@@H]1OP(=O)([O-])OC[C@H]1O[C@@H](N2C=NC3=C(N)N=CN=C32)[C@H](O)[C@@H]1O
EC numbers: 3.1.1

The same reaction in each source database:
- MetaCyc RXN0-7433: an L-seryl-[tRNAAla] + H2O => a tRNAAla + L-serine + H+
